PARK7 (Homo sapiens): relations recorded in HumanCyc
The pairs below are inferred automatically from reactions and complexes. Any citations are for those, not for the pair itself.

PARK7 catalyses a step that precedes the step catalysed by ART1 [PMID 25416785]; ART3 [PMID 25416785]; ART4 [PMID 25416785]; ART5 [PMID 25416785]; CARM1 [PMID 17218272, 25416785]; CPT1A [PMID 25416785, 29425493]; F13A1 [PMID 21742792, 25416785]; F13B [PMID 21742792, 25416785]; JMJD7 [PMID 25416785, 29915238]; KAT2A [PMID 25416785, 29211711]; KDM8 [PMID 25416785]; LDHD [PMID 11955284, 12127981, 25416785]; LOX [PMID 25416785]; LOXL1 [PMID 25416785]; LOXL2 [PMID 25416785]; LOXL3 [PMID 25416785]; LOXL4 [PMID 25416785]; MGMT [PMID 25416785]; PADI1 [PMID 12416996, 25416785]; PADI2 [PMID 12392711, 25416785]; PADI3 [PMID 11069618, 25416785]; PADI4 [PMID 10488123, 25416785]; PADI6 [PMID 12654293, 15087120, 25416785]; PRMT1 [PMID 9545638, 25416785]; PRMT2 [PMID 19405910, 25416785].
PARK7 catalyses a step that precedes the step catalysed by PRMT3 [PMID 17439947, 25416785]; PRMT5 [PMID 11152681, 25416785]; PRMT6 [PMID 11724789, 25416785]; PRMT7 [PMID 15044439, 25416785]; PRMT8 [PMID 17925405, 25416785]; PRMT9 [PMID 25416785, 25737013]; SIRT6 [PMID 25416785]; TGM1 [PMID 10196183, 25416785]; TGM2 [PMID 25416785]; TGM3 [PMID 25416785]; TGM4 [PMID 25416785]; TGM5 [PMID 25416785]; TGM6 [PMID 25416785]; TGM7 [PMID 25416785].
PARK7 controls production of (R)-lactate [PMID 25416785]; peptidyl-cysteine [PMID 25416785].